(3R,4S,9R,11R)-27-(4-hydroxyphenyl)-4-methylheptacosane-3,9,11-triol (cpd33496) in ModelSEED biochemistry

formula C34H62O4, charge 0, mass 534.861; SMILES CC[C@@H](O)[C@@H](C)CCCC[C@@H](O)C[C@H](O)CCCCCCCCCCCCCCCCc1ccc(O)cc1; InChIKey VVPCVZFMTFYBFJ-KXSUPTTBSA-N

Synonyms: C34-phenolphthiotriol A

MetaCyc CPD-18654

Consumed in:
- NADP + (3R,4S,9R,11R)-27-(4-hydroxyphenyl)-4-methylheptacosane-3,9,11-triol <=> NADPH + H+ + (4S,9R,11R)-9,11-dihydroxy-27-(4-hydroxyphenyl)-4-methylheptacosan-3-one (rxn40641, EC 1.1.1.M11)
- S-Adenosyl-L-methionine + (3R,4S,9R,11R)-27-(4-hydroxyphenyl)-4-methylheptacosane-3,9,11-triol <=> S-Adenosyl-homocysteine + H+ + (3R,4S,9R,11R)-27-(4-hydroxyphenyl)-3-methoxy-4-methylheptacosane-9,11-diol (rxn46482)